MNXR191810: uracil/thymine dehydrogenase

Reaction: barbiturate + a reduced two electron carrier = uracil + Acceptor + H2O
Not balanced or not checked.
EC numbers: 1.17.99.4 (uracil/thymine dehydrogenase)

The same reaction in each source database:
- MetaCyc URACIL-DEHYDROGENASE-RXN: uracil + an oxidized electron carrier + H2O => barbiturate + a reduced two electron carrier + 2 H+
